Organism: Bacillus subtilis 168
Source: DBTBS 4.1

Genes; Synonyms; Direction; Genome position; function, COG ID and conserved groups, where given
ureA; -; 3768791..3769108; COG0831E; ureA-STA
ureB; -; 3768420..3768794; COG0832E; ureB-STA
ureC; -; 3766714..3768423; COG0804E
Operon evidence: Northern blotting (2.6 kb transcript)
Reference: Cruz Ramos H, et al. (1997), Yoshida K, et al. (2003)
Comments:
Binding factor
Regulation; Location; Absolute position; Binding seq.(cis-element); Experimental evidence
CodY; Negative; ND; ND; ND
Debarbouille M, et al. (1997): DP DB
GlnR; Negative; +7:+23; 3769925..3769941; TGTAAACTTTTATAACA
Wray LV Jr, et al. (1997): DB DP PE
GlnR; Negative; -99:-83; 3770030..3770046; TGTGAATAAATATAACA
Wray LV Jr, et al. (1997): DB DP PE
PucR; Positive; -78:-54; 3770001..3770025; AAGAAGCTGATTTGGTCAAGGTAAC
Brandenburg JL, et al. (2002): RG
SigA; Promoter; -38:+8; 3769940..3769985; TTCTTTGAATTAATAGGCCTCTTCTATATAATGATGACATAAGTTG
Wray LV Jr, et al. (1997): PE RG
SigH; Promoter; -44:+4; 3769375..3769422; AACAATTGGAAGGAATTCAGATTTTAATTGTCGAACTAGTCAGACAAG
Wray LV Jr, et al. (1997): PE RG
Terminator sequence; Absolute position; Position from stop codon; Free energy [kcal/mol]
Downstream of
AGACGCGGCCGGAGTGCATCCGGCCGTTCTATTGACTAAAA >>>>>>>> <<<<<<<<
ureC

Regulated operon: ureABC
